Muscarinic acetylcholine receptor M2 (gene CHRM2, UniProt P08172, HMDBP10810, locus 7q31-q35)

Organism: Homo sapiens
Location: Cell membrane; Multi-pass membrane protein; Multi-pass membrane protein; Cell junction; synapse; postsynaptic cell membrane
General function: Involved in G-protein coupled receptor protein signaling pathway
Specific function: The muscarinic acetylcholine receptor mediates various cellular responses, including inhibition of adenylate cyclase, breakdown of phosphoinositides and modulation of potassium channels through the action of G proteins. Primary transducing effect is adenylate cyclase inhibition
Domains: 7tm_1 (PF00001)

Pathways:
Acebutolol Action Pathway (SMP00296); Alprenolol Action Pathway (SMP00297); Amiodarone Action Pathway (SMP00665); Amlodipine Action Pathway (SMP00376); Arbutamine Action Pathway (SMP00664); Atenolol Action Pathway (SMP00298); Betaxolol Action Pathway (SMP00299); Bevantolol Action Pathway (SMP00668); Bisoprolol Action Pathway (SMP00300); Bopindolol Action Pathway (SMP00657); Bupranolol Action Pathway (SMP00670); Carteolol Action Pathway (SMP00658); Carvedilol Action Pathway (SMP00367); Diltiazem Action Pathway (SMP00359); Disopyramide Action Pathway (SMP00325); Dobutamine Action Pathway (SMP00662); Epinephrine Action Pathway (SMP00661); Esmolol Action Pathway (SMP00301); Felodipine Action Pathway (SMP00377); Flecainide Action Pathway (SMP00331); Fosphenytoin (Antiarrhythmic) Action Pathway (SMP00326); Ibutilide Action Pathway (SMP00332); Isoprenaline Action Pathway (SMP00663); Isradipine Action Pathway (SMP00378); Labetalol Action Pathway (SMP00368); Levobunolol Action Pathway (SMP00666); Lidocaine (Antiarrhythmic) Action Pathway (SMP00328); Metipranolol Action Pathway (SMP00667); Metoprolol Action Pathway (SMP00302); Mexiletine Action Pathway (SMP00329); Muscle/Heart Contraction (SMP00588); Nadolol Action Pathway (SMP00303); Nebivolol Action Pathway (SMP00366); Nifedipine Action Pathway (SMP00379); Nimodipine Action Pathway (SMP00380); Nisoldipine Action Pathway (SMP00381); Nitrendipine Action Pathway (SMP00382); Oxprenolol Action Pathway (SMP00304); Penbutolol Action Pathway (SMP00305); Phenytoin (Antiarrhythmic) Action Pathway (SMP00327); Pindolol Action Pathway (SMP00306); Practolol Action Pathway (SMP00669); Procainamide (Antiarrhythmic) Action Pathway (SMP00324); Propranolol Action Pathway (SMP00307); Quinidine Action Pathway (SMP00323); Sotalol Action Pathway (SMP00660); Timolol Action Pathway (SMP00659); Tocainide Action Pathway (SMP00330); Verapamil Action Pathway (SMP00375)

Associated metabolites:
Olanzapine; Succinylcholine (PMID 9523819); Ziprasidone (PMID 17848919); Disopyramide (PMID 10413067, 1690310); Ipratropium bromide (PMID 15987237); Metixene (PMID 17139284, 17016423); Trihexyphenidyl (PMID 1635586, 1994002, 3208836); Oxyphencyclimine (PMID 17139284, 17016423, 1426023, 3247303); Procyclidine (PMID 17139284, 17016423, 2027917, 2253700, 20624420, 1426023); Ethopropazine (PMID 2904117, 2236897); Carbachol (PMID 15485827, 15333678, 12948933, 12505062, 16181410); Promazine 5-sulfoxide (PMID 17139284, 17016423); Hyoscyamine (PMID 17139284, 17016423, 11495349); Cyproheptadine (PMID 2625138); Methylscopolamine (PMID 19565307, 11752352); Gallamine Triethiodide (PMID 15937215, 11426849, 17588565, 9007524, 7522861, 18552124, 20083608, 18305010, 17944454, 11752352); Darifenacin (PMID 18046909, 10374898); Tridihexethyl (PMID 17139284, 17016423); Triflupromazine (PMID 17139284, 17016423, 4152054); Nortriptyline (PMID 7855217); Nicardipine (PMID 2981533); Paroxetine (PMID 7855217); Rocuronium (PMID 17139284, 17016423, 20400785); Benzquinamide (PMID 17139284, 17016423); Propiomazine (PMID 17139284, 17016423); Dicyclomine (PMID 9059856); Tropicamide (PMID 17594079); Cocaine (PMID 15351386, 3047364); Maprotiline (PMID 6297650, 7052344, 6118411); Bethanechol (PMID 17139284, 17016423, 17413603, 11798291, 16953191); N-Dealkylated tolterodine (PMID 16188951, 14769832, 19168050, 11193006); Oxybutynin (PMID 15963006, 16188951, 19446545, 20590605, 17222678); Promethazine (PMID 12476402); Pilocarpine (PMID 11752352, 19465517, 18824613); Doxacurium chloride (PMID 17139284, 17016423, 9523819); Doxepin (PMID 7855217, 2329499, 2141000); Flavoxate (PMID 17139284, 17016423, 19002123, 10858873, 3247311); Desipramine (PMID 7855217, 17139284, 17016423); Mivacurium (PMID 17139284, 17016423); Diphenidol (PMID 10497897, 9851542, 9454790, 9059856, 8050463, 12185001, 10530931, 1863523); Aripiprazole (PMID 17848919); Chlorprothixene (PMID 7855217); Metocurine (PMID 7437219); Pancuronium (PMID 20400785, 17588565, 8572329); Pipecuronium (PMID 12426786, 10598601, 10592235); Methotrimeprazine (PMID 2870716, 2899826); Tiotropium (PMID 12582447, 10188785); Fesoterodine (PMID 19029429); Dimethindene (PMID 8608784)

Gene Ontology:
Component: cell part; membrane; membrane part; intrinsic to membrane; integral to membrane
Function: molecular transducer activity; muscarinic acetylcholine receptor activity; g-protein coupled acetylcholine receptor activity; g-protein coupled amine receptor activity; g-protein coupled receptor activity; transmembrane receptor activity; receptor activity; signal transducer activity
Process: g-protein coupled receptor protein signaling pathway; cell surface receptor linked signaling pathway; signaling pathway; signaling

References:
PMID 15489334, PMID 15014171, PMID 16548883, PMID 7822302, PMID 3443095, PMID 3037705, PMID 15229186